IGBP1 (Homo sapiens): relations recorded in Comparative Toxicogenomics Database
Gene-to-gene relations here were derived automatically, often by joining two papers through a shared chemical. They need not mean that one gene acts on the other.

IGBP1 changes the state of MAPK1 [PMID 29984889]; MAPK3 [PMID 29984889]; MAPK8 [PMID 29984889]; MAPK9 [PMID 29984889].
IGBP1 controls expression of EZR [PMID 29984889]; PPP2CA [PMID 29984889]; VASP [PMID 29984889].
IGBP1 has its state changed by ABCC2 [PMID 27393157, 29984889, 31348918]; AQP7 [PMID 11972053, 32406909]; AQP9 [PMID 11972053, 19341753, 32406909]; AS3MT [PMID 28537708, 32406909]; CTSL [PMID 23968587, 32406909]; GSTO1 [PMID 16930657, 32406909]; OGA; PNP [PMID 12928150, 19248796, 32406909]; SLCO1B1 [PMID 16479312, 23564645, 27393157, 29984889, 32406909]; SLCO1B3 [PMID 17369605, 25456266, 26134461, 27393157, 29984889].
IGBP1 is affected by (+)-catechin [PMID 24763279]; 1-chloro-2,4-dinitrobenzene; 17beta-estradiol [PMID 22574217, 31614463]; 2,3,7,8-tetrachlorodibenzodioxine [PMID 21570461, 22574217]; CGP 52608 [PMID 28238834]; aristolochic acid A [PMID 33212167]; arsenite(3-) [PMID 32406909]; benzo[a]pyrene [PMID 27901495]; bisphenol A [PMID 31601247, 34186270]; carbamazepine [PMID 25979313]; cisplatin [PMID 27594783]; dicrotophos [PMID 28302478]; enzyme inhibitor [PMID 23301498]; ethyl methanesulfonate [PMID 23649840]; fulvestrant [PMID 31601247]; hydralazine [PMID 17183730]; ivermectin [PMID 32959892]; methyl methanesulfonate [PMID 23649840, 26011545]; microcystin-LR [PMID 27393157, 29984889]; sunitinib [PMID 31533062]; urethane [PMID 28818685]; valproic acid [PMID 17183730, 23179753, 25979313].
IGBP1 is in a complex with G3BP1; PPP2CA [PMID 24484909]; RORA.